Type: protein
Organism: Homo sapiens

Targets:
- [this protein] up-regulates the activity of HAT1 by binding. PMID 28143904
- [this protein] down-regulates the activity of DNMT1 by binding. PMID 28143904
- [this protein] is a component of HNuRF (complex). PMID 14609955
- [this protein] is a component of MBD2/NuRD complex (complex). PMID 27098840
- [this protein] is a component of MBD3/NuRD complex (complex). PMID 27098840

Regulator: RBBP7
Identifier: Q16576
Protein name: Histone-binding protein RBBP7